MNXR145217: 2-Hydroxy-6-oxonona-2,4-diene-1,9-dioate succinylhydrolase

Reaction: (2E)-2-hydroxypenta-2,4-dienoate + H(+) + succinate = 2-Hydroxy-6-oxonona-2,4-diene-1,9-dioate + H2O
Mass and charge balanced.
EC numbers: 3.7.1.-; 3.7.1.14 (2-hydroxy-6-oxonona-2,4-dienedioate hydrolase)

The same reaction in each source database:
- ModelSEED rxn01895 (2-Hydroxy-6-oxonona-2,4-diene-1,9-dioate succinylhydrolase; (2E,4Z)-2-hydroxy-6-oxona-2,4-dienedioate succinylhydrolase; 2-hydroxy-6-ketonona-2,4-dienedioic acid hydrolase; 2-hydroxy-6-oxonona-2,4-diene-1,9-dioate succinylhydrolase; 2-hydroxy-6-oxonona-2,4-dienedioate hydrolase; R02603; mhpC (gene name)): Succinate + H+ + Oxopent-4-enoate = H2O + 2-Hydroxy-6-oxonona-2,4-diene-1,9-dioate
